# 2'-Aminobiphenyl-2,3-diol + Oxygen <=> 2-Hydroxy-6-oxo-(2'-aminophenyl)-hexa-2,4-dienoate
KEGG reaction R05415

[Equation]
2'-Aminobiphenyl-2,3-diol + Oxygen <=> 2-Hydroxy-6-oxo-(2'-aminophenyl)-hexa-2,4-dienoate

[Compounds]
* Oxygen (C00007, O2)
* 2'-Aminobiphenyl-2,3-diol (C08061, C12H11NO2)
* 2-Hydroxy-6-oxo-(2'-aminophenyl)-hexa-2,4-dienoate (C08062, C12H11NO4)

[Substrate-product pairs]
* 2'-Aminobiphenyl-2,3-diol / 2-Hydroxy-6-oxo-(2'-aminophenyl)-hexa-2,4-dienoate (RC01306)

[Pathways]
* Dioxin degradation (map00621)
* Metabolic pathways (map01100)
* Microbial metabolism in diverse environments (map01120)
* Degradation of aromatic compounds (map01220)

[Modules]
* Carbazole degradation, carbazole => 2-oxopent-4-enoate + anthranilate (M00544)

[Enzymes]
* (EC 1.13.11.-)

[Orthologs]
* 2'-aminobiphenyl-2,3-diol 1,2-dioxygenase, small subunit (carBa, K15754)
* 2'-aminobiphenyl-2,3-diol 1,2-dioxygenase, large subunit (carBb, K15755)

[Comment]
* 2'-aminobiphenyl-2,3-diol 1,2-dioxygenase
